Regulon: DctR regulon
Species: Bacillus subtilis subsp. subtilis str. 168
Database: RegPrecise 3
Biological process: C4-dicarboxylate transport
Regulator family: OmpR
Regulator locus tag: BSU04460
Regulog: DctR - Bacillales
Regulator type: Transcription factor
Regulation mode: repressor
Size: 1 genes in 1 operons
Method: comparative genomics reconstruction; positions are relative to the first gene's start codon

Regulated operons:
- dctA. Site: AGACCAAAAAGACCAAAATGTCCGTTATGATCATAA at -115 (score 4.3). Genes: dctA (BSU04470): C4-dicarboxylate transporter for succinate, fumurate, malate and oxaloacetate.
